MNXR121433: reaction in the MetaNetX namespace

Reaction: (-)-8-Demethylmaritidine + a reduced flavin + O2 = an oxidized flavin + Vittatine + 2 H2O
Not balanced or not checked.
Compounds:
- (-)-8-Demethylmaritidine (MNXM149243; chebi:31027), C16H19NO3, charge 0, SMILES COC1=CC2=C(C=C1O)CN1CC[C@@]23C=C[C@@H](O)C[C@H]13
- a reduced flavin (MNXM728238; chebi:62787), C12H11N4O2*, charge 0, SMILES [*]N1C2=CC(C)=C(C)C=C2NC2=C1NC(=O)NC2=O
- O2 (MNXM735438; chebi:15379), O2, charge 0, SMILES O=O
- an oxidized flavin (MNXM729100; chebi:60531), C12H8N4O2*, charge -1, SMILES [*]N1C2=CC(C)=C(C)C=C2N=C2C(=O)[N-]C(=O)N=C21
- Vittatine (MNXM89014; keggC:C12193), C16H17NO3, charge 0, SMILES O[C@@H]1C=C[C@]23CCN(CC4=C2C=C2OCOC2=C4)[C@H]3C1
- H2O (WATER; mnx:WATER), H2O, charge 0, SMILES [H]O[H]
EC numbers: 1.14.19

The same reaction in each source database:
- MetaCyc RXN-18136: (-)-8-demethylmaritidine + dioxygen + a reduced [NADPH-hemoprotein reductase] => vittatine + 2 H2O + an oxidized [NADPH-hemoprotein reductase]
